Pathway figure: Brain foods: the effects of nutrients on brain function
Paper: Brain foods: the effects of nutrients on brain function. Fernando Gómez-Pinilla. Nat Rev Neurosci. ;9(7):568-578. PMC2805706, F3
Possible Homo sapiens genes, matched automatically to the figure's text: IGF1, BDNF, MTOR
Possible Mus musculus genes, matched automatically to the figure's text: Igf1, Bdnf, Mtor

Caption: The omega-3 fatty acid docosahexaenoic acid (DHA), which humans mostly attain from dietary fish, can affect synaptic function and cognitive abilities by providing plasma membrane fluidity at synaptic regions. DHA constitutes more than 30% of the total phospholipid composition of plasma membranes in the brain, and thus it is crucial for maintaining membrane integrity and, consequently, neuronal excitability and synaptic function. Dietary DHA is indispensable for maintaining membrane ionic permeability and the function of transmembrane receptors that support synaptic transmission and cognitive abilities. Omega-3 fatty acids also activate energy-generating metabolic pathways that subsequently affect molecules such as brain-derived neurotrophic factor (BDNF) and insulin-like growth factor 1 (IGF1). IGF1 can be produced in the liver and in skeletal muscle, as well as in the brain, and so it can convey peripheral messages to the brain in the context of diet and exercise. BDNF and IGF1 acting at presynaptic and postsynaptic receptors can activate signalling systems, such as the mitogen-activated protein kinase (MAPK) and calcium/calmodulin-dependent protein kinase II (CaMKII) systems, which facilitate synaptic transmission and support long-term potentiation that is associated with learning and memory. BDNF has also been shown to be involved in modulating synaptic plasticity and cognitive function through the phosphatidylinositol 3-kinase (PI3K)/Akt/mammalian target of rapamycin (mTOR) signalling pathway. The activities of the mTOR and Akt signalling pathways are also modulated by metabolic signals such as insulin and leptin (not shown). 4EBP, eukaryotic translation-initiation factor 4E binding protein; CREB, cyclic AMP-responsive element (CRE)-binding protein; IGFR, insulin-like growth factor receptor; IRS1, insulin receptor substrate 1; p70S6K, p70 S6 kinase.
